hanpo-GEM: Arginine biosynthesis
Organism: Ogataea polymorpha
22 reactions and 16 genes.

1. acetylglutamate kinase (r_0115), EC 1.2.1.38, 2.7.2.8
   ATP + N-acetyl-L-glutamate -> ADP + N-acetyl-L-gamma-glutamyl phosphate  (mitochondrion)
   Genes: Hanpo2_16445

2. N-acetyl-g-glutamyl-phosphate reductase (r_0759), EC 1.2.1.38, 2.7.2.8
   H+ + N-acetyl-L-gamma-glutamyl phosphate + NADPH -> 2-acetamido-5-oxopentanoate + NADP(+) + phosphate  (mitochondrion)
   Genes: Hanpo2_16445

3. acteylornithine transaminase (r_0118), EC 2.6.1.11
   2-acetamido-5-oxopentanoate + L-glutamate -> 2-oxoglutarate + N(2)-acetyl-L-ornithine  (mitochondrion)
   Genes: Hanpo2_97907

4. L-alanine transaminase (r_0674), EC 2.6.1.2
   2-oxoglutarate + L-alanine <-> L-glutamate + pyruvate  (mitochondrion)
   Genes: Hanpo2_13274

5. aspartate transaminase (r_0217), EC 2.6.1.1
   L-glutamate + oxaloacetate -> 2-oxoglutarate + L-aspartate  (mitochondrion)
   Genes: Hanpo2_15884 or Hanpo2_96725
   Evidence: PMID 1482685

6. L-erythro-4-hydroxyglutamate:2-oxoglutarate aminotransferase (r_0682), EC 2.6.1.1
   2-oxoglutarate + erythro-4-hydroxy-L-glutamic acid -> 4-hydroxy-2-oxoglutarate + L-glutamate  (mitochondrion)
   Genes: Hanpo2_15884 or Hanpo2_96725

7. N-acteylglutamate synthase (r_0761), EC 2.3.1.1, 2.3.1.35
   acetyl-CoA + L-glutamate <-> CoA + H+ + N-acetyl-L-glutamate  (mitochondrion)
   Genes: Hanpo2_93702

8. ornithine transacetylase (r_0818), EC 2.3.1.1, 2.3.1.35
   L-glutamate + N(2)-acetyl-L-ornithine -> N-acetyl-L-glutamate + ornithine  (mitochondrion)
   Genes: Hanpo2_93702

9. allophanate hydrolase (r_0191), EC 3.5.1.54, 6.3.4.6
   3 H+ + H2O + urea-1-carboxylic acid -> 2 ammonium + 2 CO2  (cytoplasm)
   Genes: Hanpo2_87688 or Hanpo2_93142 or Hanpo2_98553

10. arginase (r_0206), EC 3.5.3.1
   H2O + L-arginine -> ornithine + urea  (cytoplasm)
   Genes: Hanpo2_16799

11. ornithine carbamoyltransferase (r_0816), EC 2.1.3.3
   carbamoyl phosphate + ornithine -> H+ + L-citrulline + phosphate  (cytoplasm)
   Genes: Hanpo2_17255

12. argininosuccinate synthase (r_0208), EC 6.3.4.5
   ATP + L-aspartate + L-citrulline <-> (N(omega)-L-arginino)succinic acid + AMP + diphosphate + H+  (cytoplasm)
   Genes: Hanpo2_16610
   Evidence: PMID 35347

13. argininosuccinate lyase (r_0207), EC 4.3.2.1
   (N(omega)-L-arginino)succinic acid <-> fumarate + L-arginine  (cytoplasm)
   Genes: Hanpo2_83337

14. urea carboxylase (r_1075), EC 3.5.1.54, 6.3.4.6
   ATP + bicarbonate + urea -> ADP + H+ + phosphate + urea-1-carboxylic acid  (cytoplasm)
   Genes: Hanpo2_87688 or Hanpo2_93142 or Hanpo2_98553

15. aspartate transaminase (r_0216), EC 2.6.1.1
   2-oxoglutarate + L-aspartate <-> L-glutamate + oxaloacetate  (cytoplasm)
   Genes: Hanpo2_15884 or Hanpo2_96725
   Evidence: PMID 1859361

16. glutamate dehydrogenase (NAD) (r_0470), EC 1.4.1.2
   H2O + L-glutamate + NAD -> 2-oxoglutarate + ammonium + H+ + NADH  (cytoplasm)
   Genes: Hanpo2_82333
   Evidence: PMID 14554197

17. glutamate dehydrogenase (NADP) (r_0471), EC 1.4.1.4
   2-oxoglutarate + ammonium + H+ + NADPH -> H2O + L-glutamate + NADP(+)  (cytoplasm)
   Genes: Hanpo2_92383

18. glutamine synthetase (r_0476), EC 6.3.1.2
   ammonium + ATP + L-glutamate -> ADP + H+ + L-glutamine + phosphate  (cytoplasm)
   Genes: Hanpo2_15336
   Evidence: PMID 9611819

19. L-erythro-4-hydroxyglutamate:2-oxoglutarate aminotransferase (r_0681), EC 2.6.1.1
   2-oxoglutarate + erythro-4-hydroxy-L-glutamic acid -> 4-hydroxy-2-oxoglutarate + L-glutamate  (cytoplasm)
   Genes: Hanpo2_15884 or Hanpo2_96725

20. aspartate transaminase (r_0218), EC 2.6.1.1
   2-oxoglutarate + L-aspartate <-> L-glutamate + oxaloacetate  (peroxisome)
   Genes: Hanpo2_15884 or Hanpo2_96725
   Evidence: PMID 9288922

21. tyrosine transaminase (r_1065), EC 2.6.1.1
   3-(4-hydroxyphenyl)pyruvate + L-glutamate -> 2-oxoglutarate + L-tyrosine  (peroxisome)
   Genes: Hanpo2_15884 or Hanpo2_96725

22. L-erythro-4-hydroxyglutamate:2-oxoglutarate aminotransferase (r_0683), EC 2.6.1.1
   2-oxoglutarate + erythro-4-hydroxy-L-glutamic acid -> 4-hydroxy-2-oxoglutarate + L-glutamate  (peroxisome)
   Genes: Hanpo2_15884 or Hanpo2_96725